AMP biosynthesis via salvage pathway in Streptococcus pneumoniae (strain JJA)

Class: Purine metabolism

Sub-pathway: AMP from ADP
Step 1 of 1: Adenylate kinase, gene adk (SPJ_0240), UniProt C1CC27, EC 2.7.4.3
  AMP + ATP = 2 ADP [RHEA:12973]
  Location: Cytoplasm
  Function: Catalyzes the reversible transfer of the terminal phosphate group between ATP and AMP. Plays an important role in cellular energy homeostasis and in adenine nucleotide metabolism.
  Evidence for the pathway: by sequence model
